Yilmaz2016 - Genome scale metabolic model - Caenorhabditis elegans (iCEL1273) (BioModels MODEL1604210000): Molybdenum Cofactor Biosynthesis
Organism: Caenorhabditis elegans
3 reactions and 7 genes.

- Cyclic pyranopterin monophosphate + 2 L-Cysteine + 2 Reduced thioredoxin + 2 ATP + H2O → Molybdopterin + 2 L-Alanine + 2 Oxidized thioredoxin + 2 AMP + 2 Diphosphate + 4 H+ in the cytosol. molybdopterin synthesis-merged, encoded by nfs-1 and moc-3 and (nmrk-1 and moc-6).
- ATP + Molybdopterin + Molybdate + 2 H+ → Adenylated molybdopterin + AMP + H2O + Diphosphate in the cytosol. molybdopterin adenylyl transferase; molybdopterin molybdotransferase, encoded by lin-46 or moc-1 or moc-2.
Boundary reactions, cytosol, leaves the system: Adenylated molybdopterin.